Pathway: L-arginine degradation via AST pathway
Organism: Shewanella baltica (strain OS185)

Class: Amino-acid degradation

Sub-pathway: L-glutamate and succinate from L-arginine
Step 2 of 5: N-succinylarginine dihydrolase, gene astB (Shew185_2490), UniProt A6WP88, EC 3.5.3.23
  N(2)-succinyl-L-arginine + 2 H2O + 2 H(+) = N(2)-succinyl-L-ornithine + 2 NH4(+) + CO2 [RHEA:19533]
  Function: Catalyzes the hydrolysis of N(2)-succinylarginine into N(2)-succinylornithine, ammonia and CO(2).
  Evidence for the pathway: by sequence model
Step 4 of 5: N-succinylglutamate 5-semialdehyde dehydrogenase, gene astD (Shew185_3752), UniProt A6WST7, EC 1.2.1.71
  N-succinyl-L-glutamate 5-semialdehyde + NAD(+) + H2O = N-succinyl-L-glutamate + NADH + 2 H(+) [RHEA:10812]
  Evidence for the pathway: by sequence model
Step 5 of 5: Succinylglutamate desuccinylase, gene astE (Shew185_2148), UniProt A6WNA1, EC 3.5.1.96
  N-succinyl-L-glutamate + H2O = L-glutamate + succinate [RHEA:15169]
  Cofactors: Zn(2+)
  Function: Transforms N(2)-succinylglutamate into succinate and glutamate.
  Evidence for the pathway: by sequence model
